15-hydroxyprostaglandin-I dehydrogenase (NADP(+))
Rhea reaction RHEA:21420

Enzyme classification: EC 1.1.1.231, 15-hydroxyprostaglandin-I dehydrogenase (NADP(+))
Equation: prostaglandin I2 + NADP(+) = 15-dehydro-prostaglandin I2 + NADPH + H(+)
Left side:
- prostaglandin I2 [prostaglandin I2(1−)]: CHEBI:57403; formula C20H31O5, charge -1; SMILES CCCCC[C@H](O)/C=C/[C@@H]1[C@H]2C/C(=C/CCCC(=O)[O-])O[C@H]2C[C@H]1O
- NADP(+) [NADP(3−)]: CHEBI:58349; formula C21H25N7O17P3, charge -3; SMILES NC(=O)c1ccc[n+]([C@@H]2O[C@H](COP(=O)([O-])OP(=O)([O-])OC[C@H]3O[C@@H](n4cnc5c(N)ncnc54)[C@H](OP(=O)([O-])[O-])[C@@H]3O)[C@@H](O)[C@H]2O)c1
Right side:
- 15-dehydro-prostaglandin I2 [15-dehydro-prostaglandin I2(1−)]: CHEBI:57407; formula C20H29O5, charge -1; SMILES CCCCCC(=O)/C=C/[C@@H]1[C@H]2C/C(=C/CCCC(=O)[O-])O[C@H]2C[C@H]1O
- NADPH [NADPH(4−)]: CHEBI:57783; formula C21H26N7O17P3, charge -4; SMILES NC(=O)C1=CN([C@@H]2O[C@H](COP(=O)([O-])OP(=O)([O-])OC[C@H]3O[C@@H](n4cnc5c(N)ncnc54)[C@H](OP(=O)([O-])[O-])[C@@H]3O)[C@@H](O)[C@H]2O)C=CC1
- H(+) [hydron]: CHEBI:15378; formula H, charge 1; SMILES [H+]
Reaction SMILES (left to right): [H][C@]12C[C@@H](O)[C@H](/C=C/[C@@H](O)CCCCC)[C@@]1([H])C/C(=C/CCCC(=O)[O-])O2.NC(=O)C1=CC=C[N+]([C@@H]2O[C@H](COP(=O)([O-])OP(=O)([O-])OC[C@H]3O[C@@H](N4C=NC5=C4N=CN=C5N)[C@H](OP(=O)([O-])[O-])[C@@H]3O)[C@@H](O)[C@H]2O)=C1>>[H][C@]12C[C@@H](O)[C@H](/C=C/C(=O)CCCCC)[C@@]1([H])C/C(=C/CCCC(=O)[O-])O2.NC(=O)C1=CN([C@@H]2O[C@H](COP(=O)([O-])OP(=O)([O-])OC[C@H]3O[C@@H](N4C=NC5=C4N=CN=C5N)[C@H](OP(=O)([O-])[O-])[C@@H]3O)[C@@H](O)[C@H]2O)C=CC1.[H+]
Status: approved, chemically balanced.
Gene Ontology function: GO:0047033 15-hydroxyprostaglandin-I dehydrogenase (NADP+) activity
Cross-references: MetaCyc 1.1.1.231-RXN; KEGG R03520

Literature: PMID:6182444
